MAP2K1 (mitogen-activated protein kinase kinase 1)
Homo sapiens, PhosphoSitePlus regulatory sites

Protein type: EC 2.7.12.2; KINASE; Kinase, protein; Protein kinase, STE; Protein kinase, dual-specificity (non-receptor)
UniProt: Q02750

Modified sites with a known effect (11):
- K104 sumoylation: KLIHLEIkPAIRNQI | domain Pkinase | function: molecular association, regulation; enzymatic activity, inhibited | process: cell differentiation, inhibited; cell growth, inhibited; signaling pathway regulation | protein binding: ERK2 (disrupted) | note: downregulates ERK signaling | PMID 21336309
- K175 acetylation: KVSIAVIkGLTYLRE | domain Pkinase | function: enzymatic activity, induced | process: cell growth, induced; transcription, induced; signaling pathway regulation | note: activation of dynamin-related protein 1 (DRP1), metabolic reprogramming, glycolytic switching | PMID 24681949; 34965411
- S212 phosphorylation: KLCDFGVsGQLIDSM | domain Pkinase | function: enzymatic activity, inhibited | PMID 12506122
- S218 phosphorylation: VSGQLIDsMANSFVG | domain Pkinase | function: intracellular localization; protein conformation; phosphorylation; enzymatic activity, induced | process: cell cycle regulation; carcinogenesis, induced; carcinogenesis, altered; cell motility, induced; transcription, induced; signaling pathway regulation; cell growth, induced; cell growth, altered | PMID 12466969; 12506122; 12609989; 16585161; 17667937; 19106095; 19175691; 21893193; 24681949; 27323830; 32076487; 33328637; 33789117; 33808483; 34262144; 34470822; 35173310; 7731726; 8621729
- S222 phosphorylation: LIDSMANsFVGTRSY | domain Pkinase | function: intracellular localization; protein conformation; phosphorylation; enzymatic activity, induced | process: cell cycle regulation; carcinogenesis, induced; carcinogenesis, altered; cell motility, induced; transcription, induced; signaling pathway regulation; cell growth, induced; cell growth, altered | PMID 12466969; 12506122; 12609989; 16585161; 17667937; 19106095; 19175691; 21893193; 24681949; 27323830; 32076487; 33328637; 33789117; 33808483; 34470822; 34642304; 7731726; 8621729
- T286 phosphorylation: VEGDAAEtPPRPRTP | domain Pkinase | function: enzymatic activity, inhibited; phosphorylation | process: signaling pathway regulation | note: induces phosphorylation of T292 by CDK5, inhibits ERK phosphorylation, regulates Ras/MEK/ERK signaling | PMID 12609978; 25971971; 8114697
- T292 phosphorylation: ETPPRPRtPGRPLSS | domain Pkinase | function: molecular association, regulation; enzymatic activity, inhibited; intracellular localization; phosphorylation | process: carcinogenesis, induced; transcription, induced; signaling pathway regulation | protein binding: ERK2 (induced); ERK1 (disrupted); RAF1 (induced) | note: induces ERK pathway; inhibits ERK mediated phosphorylation at T286 and ERK phosphorylation, regulates Ras/MEK/ERK signaling | PMID 10567369; 14993270; 25971971; 33037285; 33789117; 8114697; 9351825
- S298 phosphorylation: RTPGRPLsSYGMDSR | domain Pkinase | function: molecular association, regulation; protein conformation | process: carcinogenesis, induced; cell motility, induced; apoptosis, inhibited; cell adhesion, induced; transcription, induced; signaling pathway regulation; cell growth, altered | protein binding: ERK1 (induced); Akt1 (induced); RAF1 (induced) | note: Interaction with AKT induces FOXO1 phosphorylation;  metastasis in nude mice ; induces the MAPK pathway; induces ERK pathway | PMID 14993270; 17667937; 28225038; 33789117; 36319849; 9351825
- K362 acetylation: LMVHAFIkRSDAEEV | function: enzymatic activity, induced | process: cell growth, induced; transcription, induced | PMID 24681949
- T386 phosphorylation: IGLNQPStPTHAAGV | function: molecular association, regulation; intracellular localization | protein binding: ERK2 (induced) | note: nuclear translocation | PMID 10567369; 18760948
- T388 phosphorylation: LNQPSTPtHAAGV__ | function: intracellular localization | note: nuclear translocation | PMID 18760948
